fumisoquin C biosynthetic gene cluster (FunBGCs FBGC00189)

Organism: Aspergillus fumigatus Af293
Core enzymes: NRPS-like

Genes, in cluster order
- fsqA (AFUA_6G03430; XP_747734.1): transcription factor FsqA
- fsqB (AFUA_6G03440; XP_747733.1): amino acid oxidase FsqB
- fsqC (AFUA_6G03450; XP_747732.1): methyltransferase FsqC
- fsqD (AFUA_6G03460; XP_747731.1): ATP-grasp protein FsqD
- fsqE (AFUA_6G03470; XP_747730.1): ABC transporter FsqE
- fsqF (AFUA_6G03480; XP_747729.1): NRPS-like enzyme FsqF. EC 1.14.17.-
- fsqG (AFUA_6G03490; XP_747728.1): FAD-dependent monooxygenase FsqG

References: PMID 27065235, doi:10.1038/nchembio.2061